RHEA:85203: alpha-tetra-N-acetylchitotetraose + H2O = beta-tri-N-acetylchitotriose + N-acetyl-alpha-D-glucosamine

Left side:
- alpha-tetra-N-acetylchitotetraose [N-[(2S,3R,4R,5S,6R)-5-[(2S,3R,4R,5S,6R)-3-Acetamido-5-[(2S,3R,4R,5S,6R)-3-acetamido-5-[(2S,3R,4R,5S,6R)-3-acetamido-4,5-dihydroxy-6-(hydroxymethyl)oxan-2-yl]oxy-4-hydroxy-6-(hydroxymethyl)oxan-2-yl]oxy-4-hydroxy-6-(hydroxymethyl)oxan-2-yl]oxy-2,4-dihydroxy-6-(hydroxymethyl)oxan-3-yl]acetamide]: CHEBI:155615; formula C32H54N4O21, charge 0; SMILES CC(=O)N[C@@H]1[C@@H](O)[C@H](O[C@@H]2O[C@H](CO)[C@@H](O[C@@H]3O[C@H](CO)[C@@H](O[C@@H]4O[C@H](CO)[C@@H](O)[C@H](O)[C@H]4NC(C)=O)[C@H](O)[C@H]3NC(C)=O)[C@H](O)[C@H]2NC(C)=O)[C@@H](CO)O[C@@H]1O
- H2O [water]: CHEBI:15377; formula H2O, charge 0; SMILES O
Right side:
- beta-tri-N-acetylchitotriose [β-D-GlcpNAc-(1→4)-β-D-GlcpNAc-(1→4)-β-D-GlcpNAc]: CHEBI:71404; formula C24H41N3O16, charge 0; SMILES CC(=O)N[C@@H]1[C@@H](O)[C@H](O[C@@H]2O[C@H](CO)[C@@H](O[C@@H]3O[C@H](CO)[C@@H](O)[C@H](O)[C@H]3NC(C)=O)[C@H](O)[C@H]2NC(C)=O)[C@@H](CO)O[C@H]1O
- N-acetyl-alpha-D-glucosamine [N-acetyl-α-D-glucosamine]: CHEBI:44278; formula C8H15NO6, charge 0; SMILES CC(=O)N[C@@H]1[C@@H](O)[C@H](O)[C@@H](CO)O[C@@H]1O
Reaction SMILES (left to right): CC(=O)N[C@@H]1[C@@H](O)[C@H](O[C@@H]2O[C@H](CO)[C@@H](O[C@@H]3O[C@H](CO)[C@@H](O[C@@H]4O[C@H](CO)[C@@H](O)[C@H](O)[C@H]4NC(C)=O)[C@H](O)[C@H]3NC(C)=O)[C@H](O)[C@H]2NC(C)=O)[C@@H](CO)O[C@@H]1O.[H]O[H]>>CC(=O)N[C@@H]1[C@@H](O)[C@H](O[C@@H]2O[C@H](CO)[C@@H](O[C@@H]3O[C@H](CO)[C@@H](O)[C@H](O)[C@H]3NC(C)=O)[C@H](O)[C@H]2NC(C)=O)[C@@H](CO)O[C@H]1O.CC(=O)N[C@@H]1[C@@H](O)[C@H](O)[C@@H](CO)O[C@@H]1O
Status: approved, chemically balanced.
Specific form of: [(1->4)-N-acetyl-beta-D-glucosaminyl](n)-N-acetyl-alpha-D-glucosamine + H2O = [(1->4)-N-acetyl-beta-D-glucosaminyl](n) + N-acetyl-alpha-D-glucosamine (RHEA:85003)

Enzymes curated in Swiss-Prot (4 proteins, 4 organisms):
- Homo sapiens (Human): CTBS, Di-N-acetylchitobiase (Q01459; physiological direction left-to-right; experimental; PMID:16794344)
- Mus musculus (Mouse): Ctbs, Di-N-acetylchitobiase (Q8R242; physiological direction left-to-right; experimental; PMID:32799730)
- Bos taurus (Bovine): CTBS, Di-N-acetylchitobiase (Q01458; physiological direction left-to-right; by similarity)
- Rattus norvegicus (Rat): Ctbs, Di-N-acetylchitobiase (Q01460; physiological direction left-to-right; by similarity)

Literature: PMID:32799730, PMID:16794344
